Reaction: Biomass: total + 46 ADP + 46 phosphate = BIOMASS + 0.03 Cav c + 0.02 Lipids c + 0.005 Lps c + 0.027 Peptido + 0.04 Phospholipid c + 0.6 Torasemide-M3 + 0.19 RNA c + 46 ATP
Not balanced or not checked.
Compounds:
- Biomass: total (MNXM1092605; biggM:biomass)
- ADP (MNXM40333; chebi:456216), C10H12N5O10P2, charge -3, SMILES NC1=NC=NC2=C1N=CN2[C@@H]1O[C@H](COP(=O)([O-])OP(=O)([O-])[O-])[C@@H](O)[C@H]1O
- phosphate (MNXM9; chebi:43474), HO4P, charge -2, SMILES [H]OP(=O)([O-])[O-]
- BIOMASS (BIOMASS; mnx:BIOMASS)
- Cav c (MNXM1092646; biggM:cav)
- Lipids c (MNXM1093299; biggM:lipids)
- Lps c (MNXM1093314; biggM:lps)
- Peptido (MNXM1093938; biggM:peptido)
- Phospholipid c (MNXM1093981; biggM:phospholipid)
- Torasemide-M3 (MNXM1094049; biggM:protein)
- RNA c (MNXM1094100; biggM:rna)
- ATP (MNXM3; chebi:30616), C10H12N5O13P3, charge -4, SMILES NC1=NC=NC2=C1N=CN2[C@@H]1O[C@H](COP(=O)([O-])OP(=O)([O-])OP(=O)([O-])[O-])[C@@H](O)[C@H]1O

The same reaction in each source database:
- BiGG: 46 ADP C10H12N5O10P2 + 46 Phosphate + Biomass: total = BIOMASS + 46 ATP C10H12N5O13P3 + 0.6 Torasemide-M3 + 0.027 Peptido + 0.19 RNA c + 0.03 Cav c + 0.04 Phospholipid c + 0.02 Lipids c + 0.005 Lps c

Names: BIOMASS 3

Source identifiers: BiGG BIOMASS__3
MetaNetX MNXR154896
